GTF2A1 (general transcription factor IIA subunit 1)
Homo sapiens, OmniPath curated transcription factor targets

Targets, with the resources that list them (1):
- TBP (TATA-box binding protein): CollecTRI, TRRUST; PMID 12818428
